Pathway: estrogen biosynthesis
Organism: Bos taurus (Bovine)

Class: Steroid biosynthesis

Member: Dehydrogenase/reductase SDR family member 11, gene DHRS11, UniProt Q3ZBV9, EC 1.1.1.270, 1.1.1.62
  a 17-oxo steroid + NADPH + H(+) => a 17beta-hydroxy steroid + NADP(+) [RHEA:69284]
  a 3beta-hydroxysteroid + NADP(+) = a 3-oxosteroid + NADPH + H(+) [RHEA:34787]
  17beta-estradiol + NADP(+) = estrone + NADPH + H(+) [RHEA:24616]
  androst-4-ene-3,11,17-trione + NADPH + H(+) => 17beta-hydroxyandrost-4-ene-3,11-dione + NADP(+) [RHEA:53484]
  5alpha-androstan-3,11,17-trione + NADPH + H(+) => 17beta-hydroxy-5alpha-androstan-3,11-dione + NADP(+) [RHEA:85531]
  3alpha-hydroxy-5alpha-androstan-11,17-dione + NADPH + H(+) => 3alpha,17beta-dihydroxy-5alpha-androstan-11-one + NADP(+) [RHEA:85543]
  Regulation: Inhibited by flavonoids including apigenin, luteolin, genistein, kaempferol and quercetin and also by carbenoxolone, zearalenone, glycyrrhetinic, curcumin and flufenamic acid.
  Location: Secreted
  Function: Catalyzes the conversion of the 17-keto group of estrone, 4- and 5-androstenes and 5-alpha-androstanes into their 17-beta-hydroxyl metabolites and the conversion of the 3-keto group of 3-, 3,17- and 3,20- diketosteroids into their 3beta-hydroxyl metabolites. Exhibits reductive 3-beta-hydroxysteroid dehydrogenase activity toward 5-beta-androstanes, 5-beta-pregnanes, 4-pregnenes and bile acids. May contribute to the metabolism of adrenal-derived androgen precursors. Reduces 11-keto-4-androstene-3,17-dione (11KA4) and 11-keto-5alpha-androstane-3,17-dione (11K-Adione) into potent androgens 11-ketotestosterone (11KT) and 11-ketodihydrotestosterone (11KDHT), respectively. May also reduce endogenous and exogenous alpha-dicarbonyl compounds and xenobiotic alicyclic ketones.
  Evidence for the pathway: by similarity
Member: Very-long-chain 3-oxoacyl-CoA reductase, gene HSD17B12, UniProt Q5E9H7, EC 1.1.1.330, 1.1.1.62
  a very-long-chain (3R)-3-hydroxyacyl-CoA + NADP(+) = a very-long-chain 3-oxoacyl-CoA + NADPH + H(+) [RHEA:48680]
  17beta-estradiol + NAD(+) = estrone + NADH + H(+) [RHEA:24612]
  17beta-estradiol + NADP(+) = estrone + NADPH + H(+) [RHEA:24616]
  3-oxooctadecanoyl-CoA + NADPH + H(+) = (3R)-hydroxyoctadecanoyl-CoA + NADP(+) [RHEA:39151]
  (7Z,10Z,13Z,16Z)-3-oxodocosatetraenoyl-CoA + NADPH + H(+) = (3R)-hydroxy-(7Z,10Z,13Z,16Z)-docosatetraenoyl-CoA + NADP(+) [RHEA:39323]
  3-oxo-(7Z,10Z,13Z,16Z,19Z)-docosapentaenoyl-CoA + NADPH + H(+) = (3R)-hydroxy-(7Z,10Z,13Z,16Z,19Z)-docosapentaenoyl-CoA + NADP(+) [RHEA:39459]
  3-oxo-(8Z,11Z,14Z)-eicosatrienoyl-CoA + NADPH + H(+) = (3R)-hydroxy-(8Z,11Z,14Z)-eicosatrienoyl-CoA + NADP(+) [RHEA:39311]
  Location: Endoplasmic reticulum membrane; Multi-pass membrane protein
  Function: Catalyzes the second of the four reactions of the long-chain fatty acids elongation cycle. This endoplasmic reticulum-bound enzymatic process, allows the addition of two carbons to the chain of long- and very long-chain fatty acids/VLCFAs per cycle. This enzyme has a 3-ketoacyl-CoA reductase activity, reducing 3-ketoacyl-CoA to 3-hydroxyacyl-CoA, within each cycle of fatty acid elongation. Thereby, it may participate in the production of VLCFAs of different chain lengths that are involved in multiple biological processes as precursors of membrane lipids and lipid mediators. May also catalyze the transformation of estrone (E1) into estradiol (E2) and play a role in estrogen formation.
  Evidence for the pathway: by similarity
